Secondary metabolite biosynthesis in Beauveria bassiana (strain ARSEF 2860) (White muscardine disease fungus) (Tritirachium shiotae)

Class: Secondary metabolite biosynthesis

Member: Methyltransferase 1, gene BBA_08685, UniProt J4KLK4, EC 2.1.1.-
  Function: Methyltransferase; part of the pathway that mediates the biosynthesis of tenellin-type 2-pyridones, iron-chelating compounds involved in iron stress tolerance, competition with the natural competitor fungus Metarhizium robertsii and insect hosts infection (PubMed:34903054). Methylates pyridovericin-N-O-(beta-D-glucopyranoside) produced by the UDP-glucosyltransferase GT1 to yield pyridovericin-N-O-(4-O-methyl-beta-D-glucopyranoside) (PMGP) (PubMed:34903054). The pathway begins with the assembly of the polyketide-amino acid backbone by the hybrid PKS-NRPS tenS with the help of the enoyl reductase tenC. These enzymes catalyze the synthesis of the pyrrolidine-2-dione intermediates pretellinin A, 11-hydropretellenin A, 12-hydropretellenin A, 13-hydropretellenin A, 14-hydropretellenin A, 12-oxopretellenin A and prototellinin D. The cytochrome P450 monooxygenase tenA then catalyzes an oxidative ring expansion of pretenellin A and 14-hydropretellenin A to form the 2-pyridone core, leading to pretenellin B and pyridovericin, respectively. The cytochrome P450 monooxygenase tenB is then required for the selective N-hydroxylation of the 2-pyridone nitrogen of yield tellinin and 15-hydroxytellenin (15-HT), respectively. The UDP-glucosyltransferase GT1 and the methyltransferase MT1, located outside the tenS gene cluster, contribute to the stepwise glycosylation and methylation of 15-HT to obtain the glycoside pyridovericin-N-O-(4-O-methyl-beta-D-glucopyranoside) (PMGP). Additional related compounds such as 1-O-methyl-15-HT, (8Z)-1-O-methyl-15-HT, and O-methyltenellin A are also produced but the enzymes involved in their biosynthesis have still to be determined (PubMed:34903054).
  Evidence for the pathway: experimental (PMID:34903054)
Member: UDP-glucosyltransferase 1, gene BBA_08686, UniProt J4VV61, EC 2.4.1.-
  Function: UDP-glucosyltransferase; part of the pathway that mediates the biosynthesis of tenellin-type 2-pyridones, iron-chelating compounds involved in iron stress tolerance, competition with the natural competitor fungus Metarhizium robertsii and insect hosts infection (PubMed:34903054). Targets the N-OH hydroxyl residue of 15-hydroxytellenin (15-HT) to produce pyridovericin-N-O-(beta-D-glucopyranoside) which is further methylated by the methyltransferase MT1 to yield pyridovericin-N-O-(4-O-methyl-beta-D-glucopyranoside) (PMGP) (PubMed:34903054). The pathway begins with the assembly of the polyketide-amino acid backbone by the hybrid PKS-NRPS tenS with the help of the enoyl reductase tenC. These enzymes catalyze the synthesis of the pyrrolidine-2-dione intermediates pretellinin A, 11-hydropretellenin A, 12-hydropretellenin A, 13-hydropretellenin A, 14-hydropretellenin A, 12-oxopretellenin A and prototellinin D. The cytochrome P450 monooxygenase tenA then catalyzes an oxidative ring expansion of pretenellin A and 14-hydropretellenin A to form the 2-pyridone core, leading to pretenellin B and pyridovericin, respectively. The cytochrome P450 monooxygenase tenB is then required for the selective N-hydroxylation of the 2-pyridone nitrogen of yield tellinin and 15-hydroxytellenin (15-HT), respectively. The UDP-glucosyltransferase GT1 and the methyltransferase MT1, located outside the tenS gene cluster, contribute to the stepwise glycosylation and methylation of 15-HT to obtain the glycoside pyridovericin-N-O-(4-O-methyl-beta-D-glucopyranoside) (PMGP). Additional related compounds such as 1-O-methyl-15-HT, (8Z)-1-O-methyl-15-HT, and O-methyltenellin A are also produced but the enzymes involved in their biosynthesis have still to be determined (PubMed:34903054).
  Evidence for the pathway: experimental (PMID:34903054)
Member: Orsellinic acid synthase, gene OpS1, UniProt J4UHQ6, EC 2.3.1.-
  3 malonyl-CoA + acetyl-CoA + 2 H(+) => orsellinate + 3 CO2 + 4 CoA [RHEA:62972] PMID:26305932
  Evidence for the pathway: experimental (PMID:26305932)
Member: FAD-dependent monooxygenase OpS4, gene OpS4, UniProt J4VWM7, EC 1.-.-.-
  Cofactors: FAD
  Function: FAD-dependent monooxygenase; part of the gene cluster that mediates the biosynthesis of the bibenzoquinone oosporein, a metabolite required for fungal virulence that acts by evading host immunity to facilitate fungal multiplication in insects (PubMed:26305932, PubMed:28193896). The non-reducing polyketide synthase OpS1 produces orsellinic acid by condensing acetyl-CoA with 3 malonyl-CoA units (PubMed:26305932). Orsellinic acid is then hydroxylated to benzenetriol by the hydroxylase OpS4 (PubMed:26305932). The intermediate is oxidized either nonenzymatically to 5,5'-dideoxy-oosporein or enzymatically to benzenetetrol by the oxidoreductase OpS7 (PubMed:26305932). The latter is further dimerized to oosporein by the catalase OpS5 (PubMed:26305932). OpS6 probably functions en route for protecting cells against oxidative stress by scavenging any leaked free radical form of benzenetetrol by activating the thiol group of glutathione (PubMed:26305932).
  Evidence for the pathway: experimental (PMID:26305932)
Member: Oxidoreductase OpS5, gene OpS5, UniProt J5JH35, EC 1.-.-.-
  Function: Oxidoreductase; part of the gene cluster that mediates the biosynthesis of the bibenzoquinone oosporein, a metabolite required for fungal virulence that acts by evading host immunity to facilitate fungal multiplication in insects (PubMed:26305932, PubMed:28193896). The non-reducing polyketide synthase OpS1 produces orsellinic acid by condensing acetyl-CoA with 3 malonyl-CoA units (PubMed:26305932). Orsellinic acid is then hydroxylated to benzenetriol by the hydroxylase OpS4 (PubMed:26305932). The intermediate is oxidized either nonenzymatically to 5,5'-dideoxy-oosporein or enzymatically to benzenetetrol by the oxidoreductase OpS7 (PubMed:26305932). The latter is further dimerized to oosporein by the catalase OpS5 (PubMed:26305932). OpS6 probably functions en route for protecting cells against oxidative stress by scavenging any leaked free radical form of benzenetetrol by activating the thiol group of glutathione (PubMed:26305932).
  Evidence for the pathway: experimental (PMID:26305932)
Member: Glutathione S-transferase-like protein OpS6, gene OpS6, UniProt J4UHQ8, EC 2.5.1.-
  Function: Glutathione S-transferase-like protein; part of the gene cluster that mediates the biosynthesis of the bibenzoquinone oosporein, a metabolite required for fungal virulence that acts by evading host immunity to facilitate fungal multiplication in insects (PubMed:26305932, PubMed:28193896). The non-reducing polyketide synthase OpS1 produces orsellinic acid by condensing acetyl-CoA with 3 malonyl-CoA units (PubMed:26305932). Orsellinic acid is then hydroxylated to benzenetriol by the hydroxylase OpS4 (PubMed:26305932). The intermediate is oxidized either nonenzymatically to 5,5'-dideoxy-oosporein or enzymatically to benzenetetrol by the oxidoreductase OpS7 (PubMed:26305932). The latter is further dimerized to oosporein by the catalase OpS5 (PubMed:26305932). OpS6 probably functions en route for protecting cells against oxidative stress by scavenging any leaked free radical form of benzenetetrol by activating the thiol group of glutathione (PubMed:26305932).
  Evidence for the pathway: experimental (PMID:26305932)
Member: Oxidoreductase OpS7, gene OpS7, UniProt J5J930, EC 1.-.-.-
  Function: Oxidoreductase; part of the gene cluster that mediates the biosynthesis of the bibenzoquinone oosporein, a metabolite required for fungal virulence that acts by evading host immunity to facilitate fungal multiplication in insects (PubMed:26305932, PubMed:28193896). The non-reducing polyketide synthase OpS1 produces orsellinic acid by condensing acetyl-CoA with 3 malonyl-CoA units (PubMed:26305932). Orsellinic acid is then hydroxylated to benzenetriol by the hydroxylase OpS4 (PubMed:26305932). The intermediate is oxidized either nonenzymatically to 5,5'-dideoxy-oosporein or enzymatically to benzenetetrol by the oxidoreductase OpS7 (PubMed:26305932). The latter is further dimerized to oosporein by the catalase OpS5 (PubMed:26305932). OpS6 probably functions en route for protecting cells against oxidative stress by scavenging any leaked free radical form of benzenetetrol by activating the thiol group of glutathione (PubMed:26305932).
  Evidence for the pathway: experimental (PMID:26305932)
Member: Cytochrome P450 monooxygenase tenA, gene tenA, UniProt J5JKC1, EC 1.-.-.-
  Cofactors: heme
  Location: Membrane; Single-pass membrane protein
  Function: Cytochrome P450 monooxygenase; part of the gene cluster that mediates the biosynthesis of tenellin-type 2-pyridones, iron-chelating compounds involved in iron stress tolerance, competition with the natural competitor fungus Metarhizium robertsii and insect hosts infection (PubMed:17216664, PubMed:19067514, PubMed:20575135, PubMed:34903054). TenA catalyzes an oxidative ring expansion of pretenellin A and 14-hydropretellenin A to form the 2-pyridone core, leading to the production of pretenellin B and pyridovericin, respectively (PubMed:19067514, PubMed:34903054). The pathway begins with the assembly of the polyketide-amino acid backbone by the hybrid PKS-NRPS tenS with the help of the enoyl reductase tenC. These enzymes catalyze the synthesis of the pyrrolidine-2-dione intermediates pretellinin A, 11-hydropretellenin A, 12-hydropretellenin A, 13-hydropretellenin A, 14-hydropretellenin A, 12-oxopretellenin A and prototellinin D. The cytochrome P450 monooxygenase tenA then catalyzes an oxidative ring expansion of pretenellin A and 14-hydropretellenin A to form the 2-pyridone core, leading to pretenellin B and pyridovericin, respectively. The cytochrome P450 monooxygenase tenB is then required for the selective N-hydroxylation of the 2-pyridone nitrogen of yield tellinin and 15-hydroxytellenin (15-HT), respectively. The UDP-glucosyltransferase GT1 and the methyltransferase MT1, located outside the tenS gene cluster, contribute to the stepwise glycosylation and methylation of 15-HT to obtain the glycoside pyridovericin-N-O-(4-O-methyl-beta-D-glucopyranoside) (PMGP). Additional related compounds such as 1-O-methyl-15-HT, (8Z)-1-O-methyl-15-HT, and O-methyltenellin A are also produced but the enzymes involved in their biosynthesis have still to be determined (PubMed:34903054).
  Evidence for the pathway: experimental (PMID:17216664, PMID:19067514, PMID:20575135, PMID:34903054)
Member: Cytochrome P450 monooxygenase tenB, gene tenB, UniProt J4UJ10, EC 1.-.-.-
  Cofactors: heme
  Location: Membrane; Single-pass membrane protein
  Function: Cytochrome P450 monooxygenase; part of the gene cluster that mediates the biosynthesis of tenellin-type 2-pyridones, iron-chelating compounds involved in iron stress tolerance, competition with the natural competitor fungus Metarhizium robertsii and insect hosts infection (PubMed:17216664, PubMed:19067514, PubMed:20575135, PubMed:34903054). TenB catalyzes the selective N-hydroxylation of the 2-pyridone nitrogen of yield tellinin and 15-hydroxytellenin (15-HT), respectively (PubMed:19067514, PubMed:34903054). The pathway begins with the assembly of the polyketide-amino acid backbone by the hybrid PKS-NRPS tenS with the help of the enoyl reductase tenC. These enzymes catalyze the synthesis of the pyrrolidine-2-dione intermediates pretellinin A, 11-hydropretellenin A, 12-hydropretellenin A, 13-hydropretellenin A, 14-hydropretellenin A, 12-oxopretellenin A and prototellinin D. The cytochrome P450 monooxygenase tenA then catalyzes an oxidative ring expansion of pretenellin A and 14-hydropretellenin A to form the 2-pyridone core, leading to pretenellin B and pyridovericin, respectively. The cytochrome P450 monooxygenase tenB is then required for the selective N-hydroxylation of the 2-pyridone nitrogen of yield tellinin and 15-hydroxytellenin (15-HT), respectively. The UDP-glucosyltransferase GT1 and the methyltransferase MT1, located outside the tenS gene cluster, contribute to the stepwise glycosylation and methylation of 15-HT to obtain the glycoside pyridovericin-N-O-(4-O-methyl-beta-D-glucopyranoside) (PMGP). Additional related compounds such as 1-O-methyl-15-HT, (8Z)-1-O-methyl-15-HT, and O-methyltenellin A are also produced but the enzymes involved in their biosynthesis have still to be determined (PubMed:34903054).
  Evidence for the pathway: experimental (PMID:17216664, PMID:19067514, PMID:20575135, PMID:34903054)
Member: Trans-enoyl reductase tenC, gene tenC, UniProt J5JCC9, EC 1.-.-.-
  Function: Trans-enoyl reductase; part of the gene cluster that mediates the biosynthesis of tenellin-type 2-pyridones, iron-chelating compounds involved in iron stress tolerance, competition with the natural competitor fungus Metarhizium robertsii and insect hosts infection (PubMed:17216664, PubMed:18266306, PubMed:20575135, PubMed:34903054). TenC collaborates with the hybrid PKS-NRPS synthetase tenS to catalyze the assembly of the polyketide-amino acid backbone, since tenS lacks a designated enoylreductase (ER) domain (PubMed:18266306, PubMed:34903054). Upon formation of the polyketide backbone on the thiotemplate of tenS, the triketide is transferred to the NRPS module and linked to tyrosine to produce the pyrrolidine-2-dione intermediates, including pretellinin A, 11-hydropretellenin A, 12-hydropretellenin A, 13-hydropretellenin A, 14-hydropretellenin A, 12-oxopretellenin A and prototellinin D (PubMed:18266306, PubMed:34903054). The pathway begins with the assembly of the polyketide-amino acid backbone by the hybrid PKS-NRPS tenS with the help of the enoyl reductase tenC. These enzymes catalyze the synthesis of the pyrrolidine-2-dione intermediates pretellinin A, 11-hydropretellenin A, 12-hydropretellenin A, 13-hydropretellenin A, 14-hydropretellenin A, 12-oxopretellenin A and prototellinin D. The cytochrome P450 monooxygenase tenA then catalyzes an oxidative ring expansion of pretenellin A and 14-hydropretellenin A to form the 2-pyridone core, leading to pretenellin B and pyridovericin, respectively. The cytochrome P450 monooxygenase tenB is then required for the selective N-hydroxylation of the 2-pyridone nitrogen of yield tellinin and 15-hydroxytellenin (15-HT), respectively. The UDP-glucosyltransferase GT1 and the methyltransferase MT1, located outside the tenS gene cluster, contribute to the stepwise glycosylation and methylation of 15-HT to obtain the glycoside pyridovericin-N-O-(4-O-methyl-beta-D-glucopyranoside) (PMGP). Additional related compounds such as 1-O-methyl-15-HT, (8Z)-1-O-methyl-15-HT, and O-methyltenellin A are also produced but the enzymes involved in their biosynthesis have still to be determined (PubMed:34903054).
  Evidence for the pathway: experimental (PMID:17216664, PMID:18266306, PMID:20575135, PMID:34903054)
Member: Tenellin synthetase, gene tenS, UniProt J4KMC1, EC 2.3.1.-, 6.3.2.-
  Function: Hybrid PKS-NRPS synthetase; part of the gene cluster that mediates the biosynthesis of tenellin-type 2-pyridones, iron-chelating compounds involved in iron stress tolerance, competition with the natural competitor fungus Metarhizium robertsii and insect hosts infection (PubMed:17216664, PubMed:18266306, PubMed:20575135, PubMed:34903054). TenS catalyzes the assembly of the polyketide-amino acid backbone (PubMed:18266306, PubMed:34903054). Because tenS lacks a designated enoylreductase (ER) domain, the required activity is provided the enoyl reductase tenC (PubMed:18266306, PubMed:34903054). Upon formation of the polyketide backbone on the thiotemplate, the triketide is transferred to the NRPS module and linked to tyrosine to produce the pyrrolidine-2-dione intermediates, including pretellinin A, 11-hydropretellenin A, 12-hydropretellenin A, 13-hydropretellenin A, 14-hydropretellenin A, 12-oxopretellenin A and prototellinin D (PubMed:18266306, PubMed:34903054). The pathway begins with the assembly of the polyketide-amino acid backbone by the hybrid PKS-NRPS tenS with the help of the enoyl reductase tenC. These enzymes catalyze the synthesis of the pyrrolidine-2-dione intermediates pretellinin A, 11-hydropretellenin A, 12-hydropretellenin A, 13-hydropretellenin A, 14-hydropretellenin A, 12-oxopretellenin A and prototellinin D. The cytochrome P450 monooxygenase tenA then catalyzes an oxidative ring expansion of pretenellin A and 14-hydropretellenin A to form the 2-pyridone core, leading to pretenellin B and pyridovericin, respectively. The cytochrome P450 monooxygenase tenB is then required for the selective N-hydroxylation of the 2-pyridone nitrogen of yield tellinin and 15-hydroxytellenin (15-HT), respectively. The UDP-glucosyltransferase GT1 and the methyltransferase MT1, located outside the tenS gene cluster, contribute to the stepwise glycosylation and methylation of 15-HT to obtain the glycoside pyridovericin-N-O-(4-O-methyl-beta-D-glucopyranoside) (PMGP). Additional related compounds such as 1-O-methyl-15-HT, (8Z)-1-O-methyl-15-HT, and O-methyltenellin A are also produced but the enzymes involved in their biosynthesis have still to be determined (PubMed:34903054).
  Evidence for the pathway: experimental (PMID:17216664, PMID:18266306, PMID:20575135, PMID:34903054)
